Transport systems of one family in the Transporter Classification Database (Putative transport proteins).

Hypothetical protein of 834 aas and 14 putative TMSs in a 1 + 6 + 6 + 1 arrangement.
Example: HP of Rhodopirellula baltica [Planctomycetes]
Protein: Q7UKM0 - Putative uncharacterized protein - Rhodopirellula baltica (strain SH1) - 14 TMS

Hypothetical protein of 934 aas and 15 putative TMSs in a 14 + 1 arrangement.
Example: HP of Caldillinea aerophilia [Chloroflexi]
Protein: I0I171 - Uncharacterized protein - Caldilinea aerophila (strain DSM 14535 / JCM 11387 / NBRC 104270 / STL-6-O1) - 15 TMS

Hypothetical protein of 811 aas and 14 TMSs in a 1 + 6 + 6 + 1 arrangement.
Example: HP of Geobacter sulfurreducens [Proteobacteria]
Protein: Q74FH3 - Membrane protein, putative - Geobacter sulfurreducens (strain ATCC 51573 / DSM 12127 / PCA) - 14 TMS

Hypothetical protein of 830 aas and 14 TMSs in a 1 + 6 + 6 + 1 arrangement.
Example: HP of Provotella saccharolytica [Bacterioidetes]
Protein: L1NJ33 - Uncharacterized protein - Prevotella saccharolytica F0055 - 14 TMS

Uncharacterized protein of 859 aas and 14 TMSs in a 1 + 6 + 6 + 1 arrangement.
Example: UP of Streptococcus suis [Firmicutes]
Protein: A4VYG6 - Predicted membrane protein - Streptococcus suis (strain 05ZYH33) - 14 TMS

Uncharacterized protein of 844 aas and 15 TMSs.
Example: UP of Oenococcus oeni
Protein: WP_071420629.1 - hypothetical protein, partial - Oenococcus oeni - 15 TMS

Uncharacterized protein of 801 aas and 14 TMSs in a 1 + 6 + 6 +1 arrangement
Example: UP of Nitrolancea hollandica
Protein: WP_008476467.1 - hypothetical protein - Nitrolancea hollandica - 14 TMS

YfhO of 952 aas and 14 TMSs in a 1 (N-terminal) + 12 + 1 (C-terminal) TMS arrangement. YfhO is involved in glycosylation of cell wall teichoic acids and is induced in response to nisin (TC# 1.C.20.1.1) treatment (Pinilla et al. 2021).
Example: YfhO of Listeria monocytogenes
Protein: lmo1079 (Q8Y839) - Lmo1079 protein - Listeria monocytogenes serovar 1/2a (strain ATCC BAA-679 / EGD-e) - 14 TMS

Hypothetical protein of 736 aas and 10 - 14 TMSs.
Example: HP of Methanosarcina barkeri [Archaea]
Protein: Q46B94 - Putative uncharacterized protein - Methanosarcina barkeri (strain Fusaro / DSM 804) - 10 TMS

Uncharacterized protein of 703 aas
Example: UP of Desulfatibacillum alkenivorans [Proteobacteria]
Protein: B8FDJ9 - Uncharacterized protein - Desulfatibacillum alkenivorans (strain AK-01) - 11 TMS

Uncharacterized protein of 646 aas and 17 TMSs.
Example: UP of Methanosarcina horonobensis
Protein: WP_048136780.1 - hypothetical protein - Methanosarcina horonobensis - 17 TMS

Uncharacterized protein of 671 aas and 15 TMSs.
Example: UP of Candidatus Daviesbacteria bacterium
Protein: KKQ66459.1 - hypothetical protein US86_C0005G0070 - Candidatus Daviesbacteria bacterium GW2011_GWA2_38_24 - 15 TMS

Name of this entry: The DUF3367 (DUF3367) Family (TC 9.B.144).